The Adverse Outcome Pathway to Deposition of Energy Leading to Female Decreased Fertility
Adverse outcome pathway 620, AOP-Wiki. Short name: Deposition on energy to infertility

Abstract:
Infertility is a disorder of the reproductive system defined by the inability to conceive after 12 months of regular, unprotected intercourse. Ionizing radiation is known to exert gonadotoxic effects, impacting female fertility by damaging reproductive organs or disrupting the hypothalamic-pituitary-gonadal axis. These effects can lead to ovarian insufficiency, pubertal arrest, and infertility, with severity depending on radiation dose and the individual's age. As space missions extend in duration and distance, understanding the effects of space radiation on female fertility becomes increasingly critical, not only for the individual but also for potential impacts on future generations. To address this need, International Space Agencies, in collaboration with Health Canada and the Nuclear Energy Agency, are developing an Adverse Outcome Pathway (AOP) to consolidate knowledge on radiation-induced infertility in females. This initiative complements existing AOPs addressing space-related health risks such as cataracts, vascular remodelling, bone loss, and cognitive impairments. The proposed AOP uses scoping review methodology combined with expert consultation to identify the limited but growing literature, drawing from invitro studies, animal models and past spaceflight missions.The hypothetical AOP links deposition of energy as the molecular initiating event (MIE) to a series of measurable key events (KEs) including oxidative stress, DNA damage, oocyte apoptosis, and reduced follicular pool ultimately leading to infertility. These events align with AOPs 238, 311, and 396 in the AOP-Wiki (www.aopwiki.org). The resulting AOP can inform risk assessment, identify biomarkers, guide countermeasure development, and support multi-stressor risk evaluations. Its broader applicability may also enhance our understanding of infertility caused by chemical exposures, providing a valuable tool for space medicine and environmental toxicology.

No key events are listed yet.

Known modulating factors:
Modulating Factor (MF) | Influence or Outcome | KER(s) involved
| |